Relations of Homo sapiens DEPTOR in PhosphoSitePlus, through Pathway Commons

DEPTOR has its phosphorylation controlled by CSNK1A1 [PMID 19446321, 22017875, 22017876, 22017877, 27251275, 35216969]; MAPK3 [PMID 22017875, 24275569, 24719451, 25159151, 27251275, 35216969]; MTOR [PMID 19446321, 20562096, 22017875, 22017876, 22017877, 22115753 and 7 more]; RPS6KA1 [PMID 19446321, 22017875, 22017876, 22017877, 35216969]; RPS6KB1 [PMID 19446321, 22017875, 22017876, 22017877, 35216969]; SYK [PMID 34634301].